MZF1 (myeloid zinc finger 1)
Homo sapiens, TRRUST v2

Content: regulatory links found by sentence-based text mining and checked by hand

Activated targets (2):
- BLMH (bleomycin hydrolase): PMID 21190945
- PADI1 (peptidyl arginine deiminase 1): PMID 17851584

Repressed targets (2):
- MMP2 (matrix metallopeptidase 2): PMID 22846578
- TERT (telomerase reverse transcriptase): PMID 10871406

Targets, direction not stated (3):
- CD34 (CD34 molecule): PMID 8585946
- CDH2 (cadherin 2): PMID 15541732
- PIK3R3 (phosphoinositide-3-kinase regulatory subunit 3): PMID 23509792
